SP8: pathway-derived functional interactions
Reactome functional interaction network. Organism: Homo sapiens.

SP8 is acted on by [expression control] TCF7L2.